One subsystem of iND750, a genome-scale metabolic model of Saccharomyces cerevisiae S288C: 9 reactions and 9 genes.

1. 5 aminolevulinate synthase, EC 2.3.1.37
   Glycine + H+ + Succinyl-CoA => 5-Amino-4-oxopentanoate + CO2 + CoA  (mitochondria)
   Genes: HEM1

2. Porphobilinogen synthase, EC 4.2.1.24
   2 5-Amino-4-oxopentanoate => 2 H2O + H+ + Porphobilinogen  (cytosol)
   Genes: HEM2

3. Hydroxymethylbilane synthase, EC 2.5.1.61, 4.3.1.8
   H2O + 4 Porphobilinogen => Hydroxymethylbilane + 4 Ammonium  (cytosol)
   Genes: HEM3

4. Uroporphyrinogen-III synthase, EC 4.2.1.75
   Hydroxymethylbilane => H2O + Uroporphyrinogen III  (cytosol)
   Genes: HEM4

5. Uroporphyrinogen decarboxylase (uroporphyrinogen III), EC 4.1.1.37
   4 H+ + Uroporphyrinogen III => 4 CO2 + Coproporphyrinogen III  (cytosol)
   Genes: HEM12

6. Coproporphyrinogen oxidase (O2 required), EC 1.3.3.3
   Coproporphyrinogen III + 2 H+ + O2 => 2 CO2 + 2 H2O + Protoporphyrinogen IX  (cytosol)
   Genes: HEM13

7. Uroporphyrinogen methyltransferase, EC 2.1.1.107
   2 S-Adenosyl-L-methionine + Uroporphyrinogen III => 2 S-Adenosyl-L-homocysteine + Dihydrosirohydrochlorin + H+  (cytosol)
   Genes: MET1

8. Protoporphyrinogen oxidase  mitochondrial, EC 1.3.3.4
   3 O2 + 2 Protoporphyrinogen IX => 6 H2O + 2 Protoporphyrin  (mitochondria)
   Genes: HEM14

9. Ferrochelatase  mitochondrial, EC 4.99.1.1
   Fe2+ + Protoporphyrin => 2 H+ + Protoheme  (mitochondria)
   Genes: HEM15

Genes: HEM12, HEM1, HEM13, HEM15, HEM3, HEM2, HEM14, MET1, HEM4

Subsystem: Porphyrin and Chlorophyll Metabolism